dimethylsulfoniopropanoate degradation I (cleavage)

Organisms with evidence: Ulva curvata
Source: PlantCyc 17.0

Identifier: PWY-6046
Pathway class: Dimethylsulfoniopropanoate Degradation
Linked pathways: dimethyl sulfide -> exchange with atmosphere
Expected taxonomic range: Eukaryota; Bacteria
References: PMID 17068264, 15181109, 16347732, 14004329, 16349475, 13366990, 16534905, 18237308, 19776768, 20045332

Summary:
General Background Dimethylsulfoniopropionate (DMSP) is an osmolyte of many marine algae and certain plants [PMID 15181109] (see Dimethylsulfoniopropionate Biosynthesis). Marine phytoplankton synthesize DMSP not only as an osmolyte, but also as a predator deterrent and an antioxidant [PMID 17068264]. DMSP is readily degraded in a variety of biological systems, including bacterial cultures, salt marsh sediments, and seawater samples containing algae and zooplankton [PMID 16347732]. Two main routes are known for DMSP degradation, one leading to formation of dimethyl sulfide (as described in this pathway and in dimethylsulfoniopropionate degradation II (cleavage)) and the other leading to formation of 3-S-methylmercaptopropionate (see dimethylsulfoniopropionate degradation III (demethylation)). Dimethylsulfide, which is very volatile, is exchanged freely between the ocean and the atmosphere, and is the main natural source of sulfur to the atmosphere. Once in the troposphere, DMS is oxidized to sulfuric and methanesulfonic acids, which attract water and promote cloud formation. However, most of the DMS in the oceanic environment is degraded biologically (see dimethyl sulfide degradation I). About This Pathway The bacterial cleavage of DMSP to DMS and acrylate was described already in 1962 [PMID 14004329]. Since then it has been described in anaerobic bacteria [PMID 14004329], aerobic bacteria [PMID 16534905, 10473380], a heterotrophic dinoflagellate, algae [PMID 13366990], and marine fungi, such as Fusarium lateritium [PMID 16349475]. A dimethylsulfoniopropionate lyase enzyme was initially described from the red alga Polysiphonia lanosa [PMID 13366990], and subsequently purified from several other organisms, including the microaerophilic bacterium Alcaligenes faecalis M3A [PMID 16534905], the red alga Polysiphonia paniculata, the green alga Ulva curvata and the anaerobic bacterium Desulfovibrio acrylicus W218. The first gene encoding such an enzyme was found only in 2008, in the marine bacterium Sulfitobacter sp. EE-36 [PMID 18237308]. When the dddL gene was cloned and expressed in an E. coli strain, it conferred high levels of DMSP-dependent DMS production on the host. Homologues of DddL were found in the marine bacteria Sulfitobacter sp. NAS-14.1, Loktanella vestfoldensis SKA53, Labrenzia aggregata IAM 12614, Dinoroseobacter shibae DFL 12, Oceanicola batsensis HTCC2597, Maritimibacter alkaliphilus HTCC2654, and Fulvimarina pelagi HTCC2506, and in the two Rhodobacter strains Rhodobacter sphaeroides 2.4.1 and Rhodobacter sphaeroides ATCC 17029 [PMID 18237308]. The source of the last two strains is not known, but they may be marine as well. Curiously, several additional genes, dddP, dddQ and dddY, were found to encode unrelated enzymes that possess the same activity [PMID 19220400, 20880330, 21248856]. DddP genes were found in many marine bacteria (they are more abundant than the dddL genes in the Global Ocean sampling dataset), as well as some fungi [PMID 19776768] and marine phages [PMID 20045332], while dddQ appears to be limited to the Roseobacter clade, and dddY is limited to several microaerophilic genera. The remarkable diversity of these enzymes suggests that they have evolved in different environments, to address different needs and conditions, and emphesizes the importance of DMSP in the marine environment. A second DMSP cleavage pathway, catalyzed by the dddD-encoded DMSP:acyl CoA transferase, is described in dimethylsulfoniopropionate degradation II (cleavage).

Reaction steps:
1. dimethylsulfoniopropanoate => H+ + dimethyl sulfide + acrylate (EC 4.4.1.3; DIMETHYLPROPIOTHETIN-DETHIOMETHYLASE-RXN)
   no enzyme is linked to this step in the database
